Automatic matches of the figure's words to Homo sapiens gene names (unchecked): RPE, GIP, TAL1, CIT, PGK1, PDA1, LAT, ENO1, ENO2, EN1, EN2, MAL

Caption: Correlations of genes in central carbon metabolism with SPPR. Metabolic network of metabolites and genes (rectangles). Genes are colored according to correlation to SPPR. Gene names are as in S. cerevisiae, except that paralogs not found in yeast are distinguished by additional letters (a,b,..) and genes corresponding to many genes in S. cerevisiae have names extended with '-'. T. reesei gene names have been used when available (hxk1, glk1 [], lxr1 [], xdh1 [], xyl1 [], lad1 [], gld1, gfd1 [], gal10, gal7 [], xdh1 [] ) and others when T. reesei nor S. cerevisiae name exists (acl1, acl2 []). Cellular locations are merely indicative. Genes detected by pathway detection are specified with a red dot.
Paper: Correlation of gene expression and protein production rate - a system wide study. Mikko Arvas, et al. BMC Genomics. 2011;12:616-616. PMC3266662, Figure 3
Pathway figure: Correlations of genes in central carbon metabolism with SPPR
